Mercuric Chloride (part 1 of 2)
Homo sapiens, Comparative Toxicogenomics Database, MeSH D008627

Mercuric Chloride results in decreased expression of mRNA:
- AFF4, AHNAK2, ALDH6A1, ANAPC5, ANKRD10, ARB2A, ARFGEF3, ATP11B, ATP13A5, BLID, BMPR2, CBL, CC2D2B, CCNT1, CDCA2, CDK14, CELF2, CIBAR1, CLVS2, DIXDC1, DOCK11, EHBP1, EVI5, FAM135A, FAM169A, FNBP4, G3BP1, GUSBP4, HACD2, HECTD1, IRF2BP2, ITPRID2, ITSN2, JMJD1C, KAT6A, KIF3A, KLHL28, LINC00355, LPGAT1, LRP6, MAP2K6, MAP3K3, MOB1A, MRS2, MTA2, MYO5A, NAA16, NIPSNAP1, ORMDL1, PATJ, PCNP, PDZD7, PLEKHA5, PRKRIP1, PTEN, PTPN12, RAB2A, RBAK, RBM39, SEL1L, SELENOW, SETX, SLC25A36, SREBF2, SUPT16H, TMEM106B, TMTC3, TP53BP1, TRDMT1, TRIM5, TULP4, U2SURP, UBA6, UBE2Z, UHMK1, WDR59, WSB1, YLPM1, ZMYM5, ZSCAN23 (PMID 27188386)
- S100A8, S100A9, SAA2, SUSD2 (PMID 38568856)
- CXCL8, IL4, TNF (PMID 8560497)
- AGXT (PMID 37172713)
- CASP3 (PMID 16273840)
- ESR1 (PMID 12746304)
- IL1B (PMID 29594315)
- PARG (PMID 24118919)

Mercuric Chloride results in increased expression of mRNA:
- A2M, CDK14, CEP68, KLK4, KLRD1, LRRC61, MOBP, MTPAP, PCSK6, PIR, SYT8 (PMID 27188386)
- AKR1C1, AKR1C2, AKR1C3, ALDH3A1, CCN1, CCN2, FTL, PTGR1, SERPINE1, SLC7A11, TRIM16L (PMID 38568856)
- ABCG2, CHKB, ELOVL3, GCLC (PMID 24118919)
- APOB, CYP3A5, EGFR, SRC (PMID 37172713)
- GJA1, GJB1, GJB2 (PMID 18409822)
- CXCL8, PMAIP1 (PMID 20713136)
- FOS, MT2A (PMID 10362023)
- ABCC1 (PMID 15585369)
- ACTB (PMID 20452446)
- CYTOR (PMID 24036268)
- HMOX1 (PMID 17244614)
- HSPA1A (PMID 16324719)
- HSPA6 (PMID 15287566)
- HSPA7 (PMID 17454561)
- NQO1 (PMID 21843634)
- PGR (PMID 12746304)
- SPP1 (PMID 26272509)
- TXNRD1 (PMID 24816296)

Mercuric Chloride results in decreased activity of protein:
- CNTF, IFNG, IL6 (PMID 19635391)
- AQP3 (PMID 19513079)
- AQP8 (PMID 19840149)
- AQP9 (PMID 9514918)
- BCHE (PMID 17355286)
- CASP3 (PMID 15585371)
- CLIC4 (PMID 10968996)
- CYP1A1 (PMID 11408366)
- CYP1A2 (PMID 11162773)
- GSR (PMID 23650045)
- IL2 (PMID 22910795)
- SLC22A2 (PMID 17287197)
- SLC25A20 (PMID 25849418)
- TGFB1 (PMID 31652400)
- TXNRD1 (PMID 17959236)
- TXNRD2 (PMID 24816296)

Mercuric Chloride results in increased expression of protein:
- BAX, CASP3, CCNH, IL6, KHNYN, MYH10, TNF (PMID 37172713)
- GJA1, GJB1, GJB2 (PMID 18409822)
- BCL2 (PMID 11068922)
- CD86 (PMID 20417223)
- CXCL8 (PMID 26456670)
- IL4 (PMID 18075863)
- NFE2L2 (PMID 17959236)
- PGR (PMID 12746304)
- TXNRD1 (PMID 24816296)

Mercuric Chloride results in decreased expression of protein:
- ACOT1, ACSS3, BCL2, CYP1A2, NQO1 (PMID 37172713)
- ACTB (PMID 20452446)
- CAT (PMID 20629087)
- ESR1 (PMID 12746304)
- TXN (PMID 17959236)

Mercuric Chloride results in increased activity of protein:
- CASP3, LMNB1 (PMID 12504520)
- ESR1 (PMID 12746304)
- F3 (PMID 17726162)
- HCK (PMID 14551197)
- HIF1A (PMID 19502547)
- HSF1 (PMID 17244614)
- MAP3K5 (PMID 16337887)
- TRPC5 (PMID 21984481)

Mercuric Chloride results in increased phosphorylation of protein:
- MAPK1, MAPK3 (PMID 20951154)
- MAPK14 (PMID 15585369)
- MAPT (PMID 10617124)
- RAPGEF1 (PMID 14551197)

Mercuric Chloride affects the expression of mRNA:
- BACE2, CHKA, ELOVL6 (PMID 24118919)

Mercuric Chloride binds to protein:
- ALB (PMID 17489621)
- FCGR3 (PMID 10666595)

Mercuric Chloride results in increased secretion of protein:
- CXCL8 (PMID 25458486)
- IL6 (PMID 20222982)

Mercuric Chloride affects the localization of protein:
- FBL (PMID 10942594)
- NFE2L2 (PMID 24816296)

Mercuric Chloride results in decreased secretion of protein:
- IL2 (PMID 27714827)
- LCN2 (PMID 27888128)

Mercuric Chloride results in decreased phosphorylation of protein:
- JAK1, JAK2 (PMID 16896058)

Mercuric Chloride results in increased oxidation of protein:
- TXN, TXN2 (PMID 16337887)

Mercuric Chloride results in increased secretion of protein modified form:
- APP (PMID 10617124)

Mercuric Chloride affects the activity of protein:
- AQP1 (PMID 11468359)

Mercuric Chloride results in decreased stability of protein:
- CYP1A1 (PMID 20837117)

Mercuric Chloride affects the metabolism of protein:
- GLRX (PMID 18321861)

Mercuric Chloride results in increased cleavage of protein:
- PARP1 (PMID 11068922)

Interactions in context:
- ABCC1 protein results in decreased susceptibility to Mercuric Chloride (PMID 10685512, 21783896)
- Mercuric Chloride results in increased expression of and affects the localization of ABCC1 protein (PMID 15585369)
- SB 203580 inhibits the reaction [Mercuric Chloride results in increased expression of and affects the localization of ABCC1 protein] (PMID 15585369)
- verlukast inhibits the reaction [ABCC1 protein results in decreased susceptibility to Mercuric Chloride] (PMID 10685512)
- ABCC2 protein results in decreased susceptibility to Mercuric Chloride (PMID 21783896)
- [NOG protein co-treated with Mercuric Chloride co-treated with dorsomorphin co-treated with 4-(5-benzo(1,3)dioxol-5-yl-4-pyridin-2-yl-1H-imidazol-2-yl)benzamide] results in decreased expression of AMACR mRNA (PMID 27188386)
- ANXA5 protein inhibits the reaction [Mercuric Chloride results in increased activity of F3 protein] (PMID 17726162)
- Melatonin inhibits the reaction [Mercuric Chloride results in increased secretion of APP protein modified form] (PMID 10617124)
- Mercuric Chloride inhibits the reaction [AQP1 protein results in increased transport of Water] (PMID 10559675)
- Mercaptoethanol inhibits the reaction [Mercuric Chloride inhibits the reaction [AQP3 protein results in increased transport of Water]] (PMID 9124401)
- Mercuric Chloride inhibits the reaction [AQP3 protein results in increased transport of Water] (PMID 9124401)
- Mercuric Chloride inhibits the reaction [Dexamethasone promotes the reaction [AQP3 protein results in increased transport of Water]] (PMID 9374739)
- Mercuric Chloride inhibits the reaction [AQP8 protein results in increased transport of Water] (PMID 19840149)
- Mercuric Chloride inhibits the reaction [AQP9 protein results in increased transport of Water] (PMID 9514918)
- ARG2 protein results in decreased susceptibility to Mercuric Chloride (PMID 17874066)
- [NOG protein co-treated with Mercuric Chloride co-treated with dorsomorphin co-treated with 4-(5-benzo(1,3)dioxol-5-yl-4-pyridin-2-yl-1H-imidazol-2-yl)benzamide] results in decreased expression of BICDL1 mRNA (PMID 27188386)
- [NOG protein co-treated with Mercuric Chloride co-treated with dorsomorphin co-treated with 4-(5-benzo(1,3)dioxol-5-yl-4-pyridin-2-yl-1H-imidazol-2-yl)benzamide] results in increased expression of C1ORF53 mRNA (PMID 27188386)
- Mercuric Chloride inhibits the reaction [FAS affects the activity of CASP3 protein] (PMID 15585371)
- mangiferin inhibits the reaction [Mercuric Chloride results in decreased expression of CAT protein] (PMID 20629087)
- Mercuric Chloride inhibits the reaction [lipopolysaccharide, E coli O55-B5 results in increased secretion of CCL2 protein] (PMID 36416909)
- Mercuric Chloride inhibits the reaction [lipopolysaccharide, E coli O55-B5 results in increased secretion of CCL3 protein] (PMID 36416909)
- Mercuric Chloride inhibits the reaction [[ETV2 protein co-treated with GATA2 protein] results in decreased expression of CDH5 protein] (PMID 31404653)
- [NOG protein co-treated with Mercuric Chloride co-treated with dorsomorphin co-treated with 4-(5-benzo(1,3)dioxol-5-yl-4-pyridin-2-yl-1H-imidazol-2-yl)benzamide] results in increased expression of CEP128 mRNA (PMID 27188386)
- [NOG protein co-treated with Mercuric Chloride co-treated with dorsomorphin co-treated with 4-(5-benzo(1,3)dioxol-5-yl-4-pyridin-2-yl-1H-imidazol-2-yl)benzamide] results in decreased expression of CHD3 mRNA (PMID 27188386)
- Acetylcysteine inhibits the reaction [Mercuric Chloride inhibits the reaction [CNTF protein results in increased phosphorylation of STAT1 protein]] (PMID 16896058)
- Acetylcysteine inhibits the reaction [Mercuric Chloride inhibits the reaction [CNTF protein results in increased phosphorylation of STAT3 protein]] (PMID 16896058)
- Ascorbic Acid inhibits the reaction [Mercuric Chloride inhibits the reaction [CNTF protein results in increased phosphorylation of STAT1 protein]] (PMID 16896058)
- Ascorbic Acid inhibits the reaction [Mercuric Chloride inhibits the reaction [CNTF protein results in increased phosphorylation of STAT3 protein]] (PMID 16896058)
- Glutathione inhibits the reaction [Mercuric Chloride inhibits the reaction [CNTF protein results in increased phosphorylation of STAT1 protein]] (PMID 16896058)
- Glutathione inhibits the reaction [Mercuric Chloride inhibits the reaction [CNTF protein results in increased phosphorylation of STAT3 protein]] (PMID 16896058)
- Mercuric Chloride inhibits the reaction [CNTF protein results in increased phosphorylation of STAT1 protein] (PMID 16896058)
- Mercuric Chloride inhibits the reaction [CNTF protein results in increased phosphorylation of STAT3 protein] (PMID 16896058)
- Mercuric Chloride inhibits the reaction [CNTF results in increased phosphorylation of STAT1 protein] (PMID 19635391)
- Mercuric Chloride inhibits the reaction [CNTF results in increased phosphorylation of STAT3 protein] (PMID 19635391)
- Thioctic Acid inhibits the reaction [Mercuric Chloride inhibits the reaction [CNTF results in increased phosphorylation of STAT1 protein]] (PMID 19635391)
- Thioctic Acid inhibits the reaction [Mercuric Chloride inhibits the reaction [CNTF results in increased phosphorylation of STAT3 protein]] (PMID 19635391)
- Thioctic Acid inhibits the reaction [Mercuric Chloride results in decreased activity of CNTF protein] (PMID 19635391)
- [Mercuric Chloride co-treated with lipopolysaccharide, E. coli O26-B6] results in decreased expression of CXCL8 mRNA (PMID 29594315)
- Hemin inhibits the reaction [Mercuric Chloride inhibits the reaction [Tetrachlorodibenzodioxin results in increased activity of CYP1A1 protein]] (PMID 20837117)
- HMOX1 mRNA affects the reaction [Mercuric Chloride inhibits the reaction [Tetrachlorodibenzodioxin results in increased activity of CYP1A1 protein]] (PMID 20837117)
- Mercuric Chloride inhibits the reaction [benz(a)anthracene results in increased activity of CYP1A1 protein] (PMID 11408366)
- Mercuric Chloride inhibits the reaction [Benzo(a)pyrene results in increased activity of CYP1A1 protein] (PMID 11408366)
- Mercuric Chloride inhibits the reaction [benzo(b)fluoranthene results in increased activity of CYP1A1 protein] (PMID 11408366)
- Mercuric Chloride inhibits the reaction [benzo(k)fluoranthene results in increased activity of CYP1A1 protein] (PMID 11408366)
- Mercuric Chloride inhibits the reaction [benzo(k)fluoranthene results in increased expression of CYP1A1 protein] (PMID 11162773)
- Mercuric Chloride inhibits the reaction [Tetrachlorodibenzodioxin results in increased expression of and results in increased activity of CYP1A1 protein] (PMID 17889500, 20837117)
- Mercuric Chloride inhibits the reaction [Tetrachlorodibenzodioxin results in increased expression of CYP1A1 mRNA] (PMID 20837117)
- Mercuric Chloride promotes the reaction [benzo(k)fluoranthene results in increased expression of CYP1A1 protein] (PMID 11408366)
- tin mesoporphyrin inhibits the reaction [Mercuric Chloride inhibits the reaction [Tetrachlorodibenzodioxin results in increased activity of CYP1A1 protein]] (PMID 20837117)
- [NOG protein co-treated with Mercuric Chloride co-treated with dorsomorphin co-treated with 4-(5-benzo(1,3)dioxol-5-yl-4-pyridin-2-yl-1H-imidazol-2-yl)benzamide] results in increased expression of DBT mRNA (PMID 27188386)
- [NOG protein co-treated with Mercuric Chloride co-treated with dorsomorphin co-treated with 4-(5-benzo(1,3)dioxol-5-yl-4-pyridin-2-yl-1H-imidazol-2-yl)benzamide] results in increased expression of DCAF12L2 mRNA (PMID 27188386)
- Mercuric Chloride results in increased expression of and results in increased secretion of EEF1G protein (PMID 24980261)
- 2-Aminopurine inhibits the reaction [[IFNB1 results in increased expression of EIF2AK2 protein] which results in decreased susceptibility to Mercuric Chloride] (PMID 16324719)
- [IFNB1 results in increased expression of EIF2AK2 protein] which results in decreased susceptibility to Mercuric Chloride (PMID 16324719)
- ELOVL3 protein results in decreased susceptibility to Mercuric Chloride (PMID 24118919)
- ELOVL6 protein results in increased susceptibility to Mercuric Chloride (PMID 24118919)
- Mercuric Chloride results in increased expression of and results in increased secretion of ENO1 protein (PMID 26259607)
- Mercuric Chloride inhibits the reaction [cobaltous chloride results in increased expression of EPO mRNA] (PMID 11090055)
- Mercuric Chloride inhibits the reaction [cobaltous chloride results in increased expression of EPO protein] (PMID 11090055)
- Mercuric Chloride inhibits the reaction [Oxygen deficiency results in increased expression of EPO mRNA] (PMID 11090055)
- Mercuric Chloride inhibits the reaction [Oxygen deficiency results in increased expression of EPO protein] (PMID 11090055)
- ESR1 protein affects the susceptibility to Mercuric Chloride (PMID 12746304)
- Mercuric Chloride inhibits the reaction [Estradiol binds to ESR1 protein] (PMID 12746304)
- Mercuric Chloride inhibits the reaction [[ETV2 protein co-treated with GATA2 protein] results in increased expression of SPN protein] (PMID 31404653)
- Mercuric Chloride results in increased stability of and results in increased expression of GABPB1-AS1 mRNA (PMID 24036268)
- [NOG protein co-treated with Mercuric Chloride co-treated with dorsomorphin co-treated with 4-(5-benzo(1,3)dioxol-5-yl-4-pyridin-2-yl-1H-imidazol-2-yl)benzamide] results in increased expression of GABRB3 mRNA (PMID 27188386)
- GCLC protein results in decreased susceptibility to Mercuric Chloride (PMID 24118919)
- [Mercuric Chloride results in increased abundance of Mercury] which results in decreased expression of GCLC protein (PMID 30359721)
- [NOG protein co-treated with Mercuric Chloride co-treated with dorsomorphin co-treated with 4-(5-benzo(1,3)dioxol-5-yl-4-pyridin-2-yl-1H-imidazol-2-yl)benzamide] results in increased expression of GCLM mRNA (PMID 27188386)
- naringin inhibits the reaction [Mercuric Chloride results in decreased activity of GSR protein] (PMID 23650045)
- [Mercuric Chloride results in increased abundance of Mercury] which results in decreased expression of GSTM1 protein (PMID 30359721)
- GSTP1 protein SNP affects the susceptibility to Mercuric Chloride (PMID 22401947)
- Mercuric Chloride inhibits the reaction [GSTP1 protein SNP binds to and results in increased glutathionylation of Dinitrochlorobenzene] (PMID 22401947)
- Mercuric Chloride inhibits the reaction [cobaltous chloride results in increased activity of HIF1A protein] (PMID 11090055)
- Mercuric Chloride inhibits the reaction [Oxygen deficiency results in increased activity of HIF1A protein] (PMID 11090055)
- [Mercuric Chloride co-treated with Tetrachlorodibenzodioxin] results in increased expression of HMOX1 mRNA (PMID 20837117)
- Mercuric Chloride promotes the reaction [HSF1 protein binds to HMOX1 promoter] (PMID 17244614)
- Mercuric Chloride promotes the reaction [HSF1 protein binds to HSPA1A promoter] (PMID 17244614)
- Acetylcysteine inhibits the reaction [Mercuric Chloride results in increased expression of HSPA1A mRNA] (PMID 16324719)
- [Mercuric Chloride results in increased abundance of Reactive Oxygen Species] which results in increased expression of HSPA1A mRNA (PMID 16324719)
- Selenomethionine inhibits the reaction [Mercuric Chloride results in increased expression of HSPA1A mRNA] (PMID 16324719)
- Mercuric Chloride results in increased expression of and results in increased secretion of HSPA8 protein (PMID 26259607)
- Glutathione inhibits the reaction [Mercuric Chloride inhibits the reaction [IFNG protein results in increased phosphorylation of STAT1 protein]] (PMID 16896058)
- [Mercuric Chloride co-treated with Ionomycin co-treated with Tetradecanoylphorbol Acetate] results in increased expression of IFNG mRNA (PMID 29594315)
- Mercuric Chloride inhibits the reaction [IFNG protein results in increased phosphorylation of STAT1 protein] (PMID 16896058)
- Mercuric Chloride promotes the reaction [Lipopolysaccharides results in increased secretion of IFNG protein] (PMID 20049214)
- Mercuric Chloride inhibits the reaction [Lipopolysaccharides results in increased secretion of IL10 protein] (PMID 20049214)
- Mercuric Chloride inhibits the reaction [lipopolysaccharide, E coli O55-B5 results in increased secretion of IL12B protein] (PMID 36416909)
- Mercuric Chloride inhibits the reaction [Lipopolysaccharides results in increased expression of IL1B mRNA] (PMID 9138684)
- Mercuric Chloride inhibits the reaction [Uric Acid results in increased secretion of IL1B protein] (PMID 21051542)
- Mercuric Chloride promotes the reaction [Lipopolysaccharides results in increased secretion of IL1B protein] (PMID 20049214)
- Mercuric Chloride inhibits the reaction [Lipopolysaccharides results in increased secretion of IL1RN protein] (PMID 20049214)
- Acetylcysteine inhibits the reaction [Mercuric Chloride inhibits the reaction [IL2 protein results in increased phosphorylation of MAPK1 protein]] (PMID 22910795)
- Acetylcysteine inhibits the reaction [Mercuric Chloride inhibits the reaction [IL2 protein results in increased phosphorylation of MAPK3 protein]] (PMID 22910795)
- Acetylcysteine inhibits the reaction [Mercuric Chloride results in decreased activity of IL2 protein] (PMID 22910795)
- Mercuric Chloride inhibits the reaction [IL2 protein results in increased phosphorylation of MAPK1 protein] (PMID 22910795)
- Mercuric Chloride inhibits the reaction [IL2 protein results in increased phosphorylation of MAPK3 protein] (PMID 22910795)
- Mercuric Chloride inhibits the reaction [Lipopolysaccharides results in increased secretion of IL4 protein] (PMID 20049214)
- Mercuric Chloride promotes the reaction [TAC1 protein results in increased secretion of IL6 protein] (PMID 20222982)
- [NOG protein co-treated with Mercuric Chloride co-treated with dorsomorphin co-treated with 4-(5-benzo(1,3)dioxol-5-yl-4-pyridin-2-yl-1H-imidazol-2-yl)benzamide] results in decreased expression of KCMF1 mRNA (PMID 27188386)
- [NOG protein co-treated with Mercuric Chloride co-treated with dorsomorphin co-treated with 4-(5-benzo(1,3)dioxol-5-yl-4-pyridin-2-yl-1H-imidazol-2-yl)benzamide] results in increased expression of KDSR mRNA (PMID 27188386)
- [NOG protein co-treated with Mercuric Chloride co-treated with dorsomorphin co-treated with 4-(5-benzo(1,3)dioxol-5-yl-4-pyridin-2-yl-1H-imidazol-2-yl)benzamide] results in decreased expression of KRTAP1-5 mRNA (PMID 27188386)
- KYAT1 protein results in increased amination of [Mercuric Chloride co-treated with Cysteine] (PMID 22093698)
- [NOG protein co-treated with Mercuric Chloride co-treated with dorsomorphin co-treated with 4-(5-benzo(1,3)dioxol-5-yl-4-pyridin-2-yl-1H-imidazol-2-yl)benzamide] results in increased expression of L2HGDH mRNA (PMID 27188386)
- [NOG protein co-treated with Mercuric Chloride co-treated with dorsomorphin co-treated with 4-(5-benzo(1,3)dioxol-5-yl-4-pyridin-2-yl-1H-imidazol-2-yl)benzamide] results in increased expression of LARP4 mRNA (PMID 27188386)
- [NOG protein co-treated with Mercuric Chloride co-treated with dorsomorphin co-treated with 4-(5-benzo(1,3)dioxol-5-yl-4-pyridin-2-yl-1H-imidazol-2-yl)benzamide] results in decreased expression of LST1 mRNA (PMID 27188386)
- [2-(2-amino-3-methoxyphenyl)-4H-1-benzopyran-4-one results in decreased activity of [MAPK1 protein co-treated with MAPK3 protein]] which results in decreased susceptibility to Mercuric Chloride (PMID 19327394)
- Acetylcysteine inhibits the reaction [Mercuric Chloride results in increased phosphorylation of MAPK1 protein] (PMID 20951154)
- Acetylcysteine inhibits the reaction [Mercuric Chloride results in increased phosphorylation of MAPK3 protein] (PMID 20951154)
- Melatonin inhibits the reaction [Mercuric Chloride results in increased phosphorylation of MAPT protein] (PMID 10617124)
- Mercuric Chloride binds to and affects the folding of MAPT protein (PMID 20665688)
- Mercuric Chloride promotes the reaction [Heparin promotes the reaction [MAPT protein binds to MAPT protein]] (PMID 20665688)
- [NOG protein co-treated with Mercuric Chloride co-treated with dorsomorphin co-treated with 4-(5-benzo(1,3)dioxol-5-yl-4-pyridin-2-yl-1H-imidazol-2-yl)benzamide] results in increased expression of MBD4 mRNA (PMID 27188386)
- [NOG protein co-treated with Mercuric Chloride co-treated with dorsomorphin co-treated with 4-(5-benzo(1,3)dioxol-5-yl-4-pyridin-2-yl-1H-imidazol-2-yl)benzamide] results in increased expression of ME1 mRNA (PMID 27188386)
- [NOG protein co-treated with Mercuric Chloride co-treated with dorsomorphin co-treated with 4-(5-benzo(1,3)dioxol-5-yl-4-pyridin-2-yl-1H-imidazol-2-yl)benzamide] results in increased expression of MIGA1 mRNA (PMID 27188386)
- Mercuric Chloride inhibits the reaction [Lipopolysaccharides results in increased expression of MT2A mRNA] (PMID 9138684)
- [NOG protein co-treated with Mercuric Chloride co-treated with dorsomorphin co-treated with 4-(5-benzo(1,3)dioxol-5-yl-4-pyridin-2-yl-1H-imidazol-2-yl)benzamide] results in increased expression of NAALAD2 mRNA (PMID 27188386)
- [NOG protein co-treated with Mercuric Chloride co-treated with dorsomorphin co-treated with 4-(5-benzo(1,3)dioxol-5-yl-4-pyridin-2-yl-1H-imidazol-2-yl)benzamide] results in increased expression of NDRG3 mRNA (PMID 27188386)
- Acetylcysteine inhibits the reaction [Mercuric Chloride promotes the reaction [Lipopolysaccharides results in increased expression of NFE2L2 protein]] (PMID 17959236)
- Acetylcysteine inhibits the reaction [Mercuric Chloride results in increased expression of NFE2L2 protein] (PMID 17959236)
- Mercuric Chloride affects the localization of and results in increased stability of NFE2L2 protein (PMID 21843634)
- Mercuric Chloride promotes the reaction [Lipopolysaccharides results in increased expression of NFE2L2 protein] (PMID 17959236)
- [Mercuric Chloride results in increased abundance of Mercury] which results in decreased expression of NFE2L2 protein (PMID 30359721)
- NFE2L2 mRNA affects the reaction [Mercuric Chloride results in increased activity of NQO1 protein] (PMID 21843634)
- NFE2L2 mRNA affects the reaction [Mercuric Chloride results in increased expression of NQO1 mRNA] (PMID 21843634)
- sodium selenide inhibits the reaction [Mercuric Chloride promotes the reaction [Lipopolysaccharides results in increased expression of NFE2L2 protein]] (PMID 17959236)
- sodium selenide inhibits the reaction [Mercuric Chloride results in increased expression of NFE2L2 protein] (PMID 17959236)
- Sodium Selenite affects the reaction [Mercuric Chloride affects the localization of NFE2L2 protein] (PMID 24816296)
- Mercuric Chloride inhibits the reaction [lipopolysaccharide, E. coli O26-B6 results in increased activity of [RELA protein binds to NFKB1 protein]] (PMID 12426138)
- Mercuric Chloride inhibits the reaction [TNF results in increased activity of [RELA protein binds to NFKB1 protein]] (PMID 12426138)
- [NOG protein co-treated with Mercuric Chloride co-treated with dorsomorphin co-treated with 4-(5-benzo(1,3)dioxol-5-yl-4-pyridin-2-yl-1H-imidazol-2-yl)benzamide] results in decreased expression of SPATA6L mRNA (PMID 27188386)
